Reaction: (R)-lipoamide + 2-Methyl-1-hydroxybutyl-ThPP = thiamine diphosphate + S(8)-(2-methylbutanoyl)dihydrolipoamide
Not balanced or not checked.
Compounds:
- (R)-lipoamide (MNXM1024; chebi:83094), C8H15NOS2, charge 0, SMILES NC(=O)CCCC[C@@H]1CCSS1
- 2-Methyl-1-hydroxybutyl-ThPP (MNXM739353; biggM:2mhob)
- thiamine diphosphate (MNXM256; chebi:58937), C12H16N4O7P2S, charge -2, SMILES CC1=NC(N)=C(C[N+]2=CSC(CCOP(=O)([O-])OP(=O)([O-])[O-])=C2C)C=N1
- S(8)-(2-methylbutanoyl)dihydrolipoamide (MNXM9096; chebi:28692), C13H25NO2S2, charge 0, SMILES CCC(C)C(=O)SCCC(S)CCCCC(N)=O

The same reaction in each source database:
- BiGG: Thiamine diphosphate + S-(2-Methylbutanoyl)-dihydrolipoamide = Lipoamide C8H15NOS2 + 2-Methyl-1-hydroxybutyl-ThPP

Names: 3-methyl-2-oxobutanoate dehydrogenase, 2-Methyl-1-hydroxybutyl-ThPP transforming

Source identifiers: BiGG MOD_2mbdhl
MetaNetX MNXR101694
